MNXR180123: TR_met542_c_r

Reaction: N,N-dimethylethanolamine phosphate [side 1] = N,N-dimethylethanolamine phosphate [side 2]
Mass and charge balanced. Transport between compartments.
Compounds:
- N,N-dimethylethanolamine phosphate (MNXM2261; chebi:58641), C4H11NO4P, charge -1, SMILES C[NH+](C)CCOP(=O)([O-])[O-]

The same reaction in each source database:
- ModelSEED rxn32250 (TR_met542_c_r): Phosphodimethylethanolamine [inside] = Phosphodimethylethanolamine [outside]
